MNXR134763: R06902

Reaction: 1-hydroxy-2-naphthoate = 2-naphthoic acid
Not balanced or not checked.
Compounds:
- 1-hydroxy-2-naphthoate (MNXM1091677; chebi:15992), C11H7O3, charge -1, SMILES O=C([O-])C1=CC=C2C=CC=CC2=C1O
- 2-naphthoic acid (MNXM4298; chebi:36106), C11H8O2, charge 0, SMILES O=C(O)C1=CC2=CC=CC=C2C=C1

The same reaction in each source database:
- ModelSEED rxn04711 (R06902): 2-Naphthoic acid = 1-Hydroxy-2-naphthoate
